STARD4, StAR-related lipid transfer (START) domain containing 4 (Homo sapiens)
============================================================

Lipid-related gene in the LIPID MAPS Proteome Database (LMP001531). Gene ID 134429. UniProt Q96DR4.

Synonyms: -
Alternate names: stAR-related lipid transfer protein 4; START domain-containing protein 4; START domain containing 4 sterol-regulated; START domain containing 4, sterol regulated
Map Location: 5q22.1
Summary: Cholesterol homeostasis is regulated, at least in part, by sterol regulatory element (SRE)-binding proteins (e.g., SREBP1; MIM 184756) and by liver X receptors (e.g., LXRA; MIM 602423). Upon sterol depletion, LXRs are inactive and SREBPs are cleaved, after which they bind promoter SREs and activate genes involved in cholesterol biosynthesis and uptake. Sterol transport is mediated by vesicles or by soluble protein carriers, such as steroidogenic acute regulatory protein (STAR; MIM 600617). STAR is homologous to a family of proteins containing a 200- to 210-amino acid STAR-related lipid transfer (START) domain, including STARD4 (Soccio et al., 2002 [PubMed 12011452]).[supplied by OMIM, Mar 2008]
Function: May be involved in the intracellular transport of sterols or other lipids. May bind cholesterol or other sterols (By similarity).
Similarity: Contains 1 START domain. {ECO
Reactome pathways: Metabolism; Metabolism of lipids and lipoproteins; Metabolism of steroid hormones and vitamin D; Pregnenolone biosynthesis
GO function: lipid binding (IEA)
GO process: lipid transport (IEA)
Domains: START-like domain; START_lipid-bd_dom